Kinetic measurements of one enzymatic reaction
Leishmania major: 6,7-dihydropteridine reductase (EC 1.5.1.34). Source: Characterization of quinonoid-dihydropteridine reductase (QDPR) from the lower eukaryote Leishmania major (PMID 12151409).
  forward direction; recombinant; pH 7.2, 25 °C; concentration(NADH) 0.0001 M, concentration(6,7-Dimethyl tetrahydropterin) 1e-05 M, Km(NADH) 2.31e-05 ± 3.8e-06 M, Vmax 0.0425 ± 0.002417 mol s^-1 g^-1, Km(Quinonoid 6,7-dimethyl dihydropterin) 3.65e-05 ± 7.1e-06 M
Leishmania major: 6,7-dihydropteridine reductase (EC 1.5.1.34). Source: Dissecting the metabolic roles of pteridine reductase 1 in Trypanosoma brucei and Leishmania major (PMID 21239486).
  forward direction; rate law Michaelis-Menten; recombinant; pH 7.4, 25 °C; kcat/Km(Quinonoid 6,7-dimethyl dihydropterin) 1e+06 M^-1 s^-1, concentration(NADH) 5e-05 M, concentration(Quinonoid 6,7-dimethyl dihydropterin) 0 to 0.00025 M, kcat 22.7 s^-1, Km(Quinonoid 6,7-dimethyl dihydropterin) 2.28e-05 ± 3e-06 M, concentration(unknown compound) 2e-09 M

Reaction: NADH + H+ + Quinonoid 6,7-dimethyl dihydropterin <-> NAD+ + 6,7-Dimethyl tetrahydropterin (SABIO-RK)